Reaction: UDP + 2-Hydroxyestrone O-glucuronide = UDP-alpha-D-glucuronate + 2-hydroxyestrone
Not balanced or not checked.

The same reaction in each source database:
- SABIO-RK: UDPglucuronate + 2-Hydroxyestrone = UDP + 2-Hydroxyestrone O-glucuronide

Names: glucuronosyltransferase
EC numbers: 2.4.1.17 (glucuronosyltransferase)
Source identifiers: SABIO-RK 6972
MetaNetX MNXR133089
